Reaction catalysed:
- agmatine + ATP = N(4)-phosphoagmatine + ADP + 2 H(+)
Rhea reactions: agmatine + ATP = N(4)-phosphoagmatine + ADP + 2 H(+) (RHEA:15953)

This is EC 2.7.3.10, agmatine kinase.
Other names: phosphagen phosphokinase
Class: Transferases (EC 2.-.-.-) > Transferring phosphorus-containing groups (EC 2.7.-.-) > Phosphotransferases with a nitrogenous group as acceptor (EC 2.7.3.-)
Comments:
- L-arginine can act as acceptor, more slowly.
